ModelSEED biochemistry: compounds

a campesteryl ester(18:2) (cpd44584): formula C29H47O2R, charge 0; SMILES *C(=O)O[C@H]1CC[C@@]2(C)C(=CCC3C4CCC([C@H](C)CC[C@@H](C)C(C)C)[C@@]4(C)CCC32)C1; synonyms an 18:2-campesteryl ester; MetaCyc 18-2-Campesteryl-Esters
a S-3-hydroxyacylhydrolipoate (cpd44585): formula C10H16O4RS2, charge -1; SMILES *C(=O)C(O)C(CCC(S)CCS)CC(=O)[O-]; MetaCyc S-3-HYDROXYACYLHYDROLIPOATE
a prodrug (cpd44586): MetaCyc Prodrugs
a brassicasteryl ester(18:3) (cpd44587): formula C29H45O2R, charge 0; SMILES *C(=O)O[C@H]1CC[C@@]2(C)C(=CCC3C4CCC([C@H](C)/C=C/[C@H](C)C(C)C)[C@@]4(C)CCC32)C1; synonyms an 18:3-brassicasteryl ester; MetaCyc 18-3-Brassicasteryl-Esters
a brassicasteryl ester(18:2) (cpd44588): formula C29H45O2R, charge 0; SMILES *C(=O)O[C@H]1CC[C@@]2(C)C(=CCC3C4CCC([C@H](C)/C=C/[C@H](C)C(C)C)[C@@]4(C)CCC32)C1; synonyms an 18:2-brassicasteryl ester; MetaCyc 18-2-Brassicasteryl-Esters
(RS)-phosphomalate (cpd44589): formula C4H3O8P, charge -4, mass 210.037; SMILES O=C([O-])CC(OP(=O)([O-])[O-])C(=O)[O-]; InChIKey GWTXMJGSNKSXJW-UHFFFAOYSA-J; synonyms DL-P-malate; DL-phosphomalate; MetaCyc DL-Phosphomalate
a 3beta-hydroxy-4alpha-carboxy-4beta-methylsteroid (cpd44590): formula C21H32O3R, charge -1; SMILES *C1CCC2C3CCC4C(C)(CC[C@H](O)[C@@]4(C)C(=O)[O-])C3CCC12C; synonyms a 3beta-hydroxy-4beta-methylsteroid-4alpha-carboxylate; MetaCyc 3beta-OH-4a-carboxy-4b-methyl-sterols; reaction: NAD-P-OR-NOP + a 3beta-hydroxy-4alpha-carboxy-4beta-methylsteroid <=> CO2 + NADH-P-OR-NOP + a 4alpha-methyl-3-oxosteroid (rxn57012)
compound II (cpd44591): formula C3H14FeN5O2R2S, charge 5; SMILES *N[C@@H](C[S][Fe+4]([NH2])([NH2])([NH2])([NH3+])[OH])C(*)=O; MetaCyc Compound-II
a 2-acyl-sn-glycero-3-phosphoglycerol (n-C16:1) (cpd44592): formula C22H42O9P, charge -1, mass 481.542; SMILES CCCCCC/C=C/CCCCCCCC(=O)O[C@H](CO)COP(=O)([O-])OC[C@@H](O)CO; InChIKey ODSTWKSGFQDYQP-JLXVBKPDSA-M; MetaCyc CPD0-2172
an inorganic phosphate (cpd44593): MetaCyc Phosphates
a buffer (cpd44594): MetaCyc Buffers
a brassicasteryl beta-D-glucoside (cpd44595): formula C28H45OR, charge 0; SMILES *O[C@H]1CC[C@@]2(C)C(=CCC3C4CCC([C@H](C)/C=C/[C@H](C)C(C)C)[C@@]4(C)CCC32)C1; MetaCyc brassicasteryl-glucosides
a campesteryl beta-D-glucoside (cpd44596): formula C28H47OR, charge 0; SMILES *O[C@H]1CC[C@@]2(C)C(=CCC3C4CCC([C@H](C)CC[C@@H](C)C(C)C)[C@@]4(C)CCC32)C1; MetaCyc campesteryl-glucosides
an amino acid or its derivative (cpd44597): MetaCyc All-Amino-Acids
a vitamin (cpd44598): MetaCyc Vitamins
a polycyclic alkane (cpd44599): MetaCyc Polycyclic-Alkanes
a nonionic detergent (cpd44600): MetaCyc Nonionic-Detergents
a luciferin (cpd44601): MetaCyc Luciferins
a hydrazide (cpd44602): MetaCyc Hydrazides
a cofactor (cpd44603): synonyms a coenzyme; a prosthetic group; MetaCyc Cofactors
a 1-hexadec-9-enoyl-sn-glycerol 3-phosphate (cpd44604): formula C19H35O7P, charge -2, mass 406.455; SMILES CCCCCC/C=C/CCCCCCCC(=O)OC[C@@H](O)COP(=O)([O-])[O-]; InChIKey GLGQZYWTNAOWHT-LKGOPFMKSA-L; MetaCyc CPD0-2137
trans-shisool (cpd44605): formula C10H18O, charge 0, mass 154.252; SMILES C=C(C)C1CCC(CO)CC1; InChIKey GMYHXOPIKMGWOM-UHFFFAOYSA-N; MetaCyc Trans-Shisool
a tetrarate (cpd44606): synonyms a tetraric acid; MetaCyc Tetraric-Acids
a phosphorus molecular entity (cpd44607): MetaCyc Phosphorus-Molecular-Entities
an organoselenium compound (cpd44608): MetaCyc Organoselenium-Compounds
a nitrogen molecular entity (cpd44609): MetaCyc Nitrogen-Molecular-Entities
a linoleate-derived metabolite (cpd44610): MetaCyc Linoleate-Derived-Metabolites
a cholesteryl glucoside (cpd44611): formula C27H45OR, charge 0; SMILES *O[C@H]1CC[C@@]2(C)C(=CC[C@H]3[C@@H]4CC[C@H]([C@H](C)CCCC(C)C)[C@@]4(C)CC[C@@H]32)C1; MetaCyc Cholesteryl-glucosides
a dye (cpd44612): MetaCyc Dyes
a sulfoxide (cpd44614): MetaCyc CPD-11434
an azasugar (cpd44615): MetaCyc Azasugars
an adenylate (cpd44616): MetaCyc Adenylates
a pyrrolidine dione (cpd44617): formula C19H25N3O4R, charge 1; SMILES *[NH2+][C@@H](CC(=O)N[C@H](C(=O)c1c(O)[nH]c(O)c1C)C(C)C)c1ccccc1; MetaCyc Pyrrolidine-Diones
an organohalogen compound (cpd44618): MetaCyc Organohalogen-Compounds
[dermatan]-6-O-sulfo-N-acetylgalactosamine (cpd44619): formula C8H12NO9R2S, charge -1; SMILES *O[C@@H]1O[C@H](COS(=O)(=O)[O-])[C@H](O)[C@H](O*)[C@H]1NC(C)=O; synonyms [dermatan]-N-acetyl-galactosamine 6'-sulfate; MetaCyc Dermatan-NAcGal-6-sulfates
a DDP-N-acetylmuramoyl-pentapeptide (cpd44620): formula C40H63N9O26P2R, charge -3; SMILES *[C@H]([NH3+])CCC[C@H](NC(=O)CC[C@@H](NC(=O)[C@H](C)NC(=O)[C@@H](C)O[C@H]1[C@H](O)[C@@H](CO)O[C@H](OP(=O)([O-])OP(=O)([O-])OC[C@H]2O[C@@H](N3CCC(=O)NC3=O)[C@H](O)[C@@H]2O)[C@@H]1NC(C)=O)C(=O)[O-])C(=O)N[C@H](C)C(=O)N[C@H](C)C(=O)[O-]; MetaCyc DDP-NAcMur-Peptides
an arachidonate-derived metabolite (cpd44621): synonyms an ARA-derived metabolite; MetaCyc Arachidonate-Derived-Metabolites
a salt (cpd44622): MetaCyc Salts
a pyrethrin (cpd44623): MetaCyc Pyrethrins
an opine (cpd44624): MetaCyc Opines
a marcfortine (cpd44625): MetaCyc Marcfortines
a 1-octadec-11-enoyl-sn-glycerol 3-phosphate (cpd44626): formula C21H39O7P, charge -2, mass 434.509; SMILES CCCCCC/C=C/CCCCCCCCCC(=O)OC[C@@H](O)COP(=O)([O-])[O-]; InChIKey LWSYATLSXCUNTB-AQKVLALTSA-L; MetaCyc CPD0-2220
a 3beta-hydroxy-4beta-carboxysteroid (cpd44627): formula C20H30O3R, charge -1; SMILES *C1CCC2C3CCC4[C@@H](C(=O)[O-])[C@@H](O)CCC4(C)C3CCC12C; synonyms a 3beta-hydroxysteroid-4beta-carboxylate; MetaCyc 3beta-hydroxy-4beta-carboxy-sterols
an inorganic phosphorus-containing ion (cpd44628): MetaCyc Inorganic-Phosphorus-Ions
normaritidine (cpd44629): formula C16H20NO3, charge 1, mass 273.331; SMILES COc1cc2c(cc1O)C[NH+]1CC[C@@]23C=C[C@@H](O)C[C@H]13; InChIKey TZTBAJFJEZRQCV-RLCCDNCMSA-O; MetaCyc CPD-19427
a long-chain acyl-cholesterol ester (cpd44630): formula C40H69O2R, charge 0; SMILES *CCCCCCCCCCCCC(=O)O[C@H]1CC[C@@]2(C)C(=CC[C@H]3[C@@H]4CC[C@H]([C@H](C)CCCC(C)C)[C@@]4(C)CC[C@@H]32)C1; MetaCyc Long-chain-cholesterol-esters; reaction: Cholesterol + Long-Chain-Acyl-CoAs <=> CoA + a long-chain acyl-cholesterol ester (rxn60276)
a campesteryl ester (cpd44631): formula C29H47O2R, charge 0; SMILES *C(=O)O[C@H]1CC[C@@]2(C)C(=CCC3C4CCC([C@H](C)CC[C@@H](C)C(C)C)[C@@]4(C)CCC32)C1; MetaCyc Campesteryl-Esters
an amidine (cpd44632): formula HN2R5, charge 1; SMILES */[NH+]=*(/*)N(*)*; MetaCyc Amidine
a brassicasteryl ester (cpd44633): formula C29H45O2R, charge 0; SMILES *C(=O)O[C@H]1CC[C@@]2(C)C(=CCC3C4CCC([C@H](C)/C=C/[C@H](C)C(C)C)[C@@]4(C)CCC32)C1; synonyms a brassicasteryl 3-O-ester; MetaCyc Brassicasteryl-Esters
a hydroxyphthioceranyl-CoA (cpd44634): formula C47H78N7O17P3R4S, charge -4; SMILES *CC[C@@H](*)[C@H](*)[C@@H](*)[C@H](C)C[C@H](C)C[C@H](C)C[C@H](C)C[C@H](C)C[C@H](C)C[C@H](C)C(=O)SCCNC(=O)CCNC(=O)[C@H](O)C(C)(C)COP(=O)([O-])OP(=O)([O-])OC[C@H]1O[C@@H](n2cnc3c(N)ncnc32)[C@H](O)[C@@H]1OP(=O)([O-])[O-]; MetaCyc Hydroxyphthioceranyl-CoA
a phthioceranoyl-CoA (cpd44635): formula C47H80N7O17P3R2S, charge -4; SMILES *CCC[C@H](*)C[C@H](C)C[C@H](C)C[C@H](C)C[C@H](C)C[C@H](C)C[C@H](C)C[C@H](C)C(=O)SCCNC(=O)CCNC(=O)[C@H](O)C(C)(C)COP(=O)([O-])OP(=O)([O-])OC[C@H]1O[C@@H](n2cnc3c(N)ncnc32)[C@H](O)[C@@H]1OP(=O)([O-])[O-]; MetaCyc Phthioceranyl-CoA
an organic anion (cpd44636): MetaCyc Organic-Anions
a protein-bound uremic retention solute (cpd44637): MetaCyc Protein-bound-uremic-retention-solutes
an aminoalkylphosphinate (cpd44638): MetaCyc Aminoalkylphosphinates
an acyl phosphatidylglycerol (n-C18:1) (cpd44639): formula C43H77O11PR, charge -1; SMILES *C(=O)OC[C@H](O)COP(=O)([O-])OC[C@@H](COC(=O)CCCCCCCCC/C=C/CCCCCC)OC(=O)CCCCCCCCC/C=C/CCCCCC; MetaCyc CPD0-2179
a bulgecin (cpd44640): formula C15H26N2O11S, charge 0, mass 442.437; SMILES CC(=O)NC1C(OC2CC(C(C)=O)[NH2+]C2CO)OC(CO)C(OS(=O)(=O)[O-])C1O; InChIKey LMHGOLSAOCIKRU-UHFFFAOYSA-N; MetaCyc Bulgecins
all carbohydrates (cpd44641): MetaCyc All-Carbohydrates
a linolenate-derived metabolite (cpd44642): synonyms an ALA-derived metabolite; an alpha-linolenate-derived metabolite; MetaCyc ALA-Derived-Metabolites
ssDNA/pppN(pdN)n-1 hybrid (cpd44643): formula C30H44O41P9R8, charge -9; SMILES *OP(=O)([O-])OC[C@H]1O[C@@H](*)C[C@@H]1OP(=O)([O-])OC[C@H]1O[C@@H](*)C[C@@H]1OP(=O)([O-])OC[C@H]1O[C@@H](*)C[C@@H]1OP(=O)([O-])O*.*[C@H]1C[C@H](OP(=O)([O-])OC[C@H]2O[C@@H](*)C[C@@H]2O)[C@@H](COP(=O)([O-])O[C@H]2C[C@H](*)O[C@@H]2COP(=O)([O-])OP(=O)([O-])OP(=O)([O-])O)O1; MetaCyc ssDNA-DNA-primer-hybrid; reaction: Deoxy-Ribonucleoside-Triphosphates + Single-Stranded-DNAs <=> PPi + ssDNA/pppN(pdN)n-1 hybrid (rxn59128)
an oxime (cpd44644): formula CH2NOR2, charge 1; SMILES *C(*)=[NH+]O; MetaCyc Oximes
a hydrazine (cpd44645): MetaCyc Hydrazines
a norlignan (cpd44646): MetaCyc a-norlignan
a hydrolyzable tannin (cpd44647): MetaCyc HYDROLYZED-TANNIN
compound 0 (cpd44648): formula C3H14FeN5O3R2S, charge 4; SMILES *N[C@@H](C[S][Fe+3]([NH2])([NH2])([NH2])([NH3+])[O]O)C(*)=O; MetaCyc Compound-0
a lignan (cpd44649): MetaCyc LIGNAN
a 1-acyl-sn-glycero-3-phosphoglycerol (n-C14:1) (cpd44650): formula C20H38O9P, charge -1, mass 453.489; SMILES CCCCC=CCCCCCCCC(=O)OC[C@@H](O)COP(=O)([O-])OC[C@@H](O)CO; InChIKey JQYVZBJAEMGICC-RBUKOAKNSA-M; MetaCyc CPD0-2157
dehydrodiconiferyl acid ketone (cpd44651): formula C20H17O7, charge -1, mass 369.35; SMILES COc1cc(C2Oc3c(OC)cc(/C=C/C(=O)[O-])cc3C2C=O)ccc1O; InChIKey WJCNWNKOLJMKJE-ZZXKWVIFSA-M; synonyms (2E)-3-[3-formyl-2-(4-hydroxy-3-methoxyphenyl)-7-methoxy-2,3-dihydro-1-benzofuran-5-yl]prop-2-enoate; DCA-CL; MetaCyc CPD-18969
an alkyl group (cpd44652): MetaCyc Alkyl-Group
a ubiquinol analogue (cpd44653): MetaCyc Ubiquinol-Analogues
timolol (cpd44654): formula C13H25N4O3S, charge 1, mass 316.418; SMILES CC(C)(C)[NH2+]CC(O)COc1nsnc1N1CCOCC1; InChIKey BLJRIMJGRPQVNF-UHFFFAOYSA-O; synonyms 1-(tert-butylamino)-3-[(4-morpholin-4-yl-1,2,5-thiadiazol-3-yl)oxy]propan-2-ol; MetaCyc Timolol
a (hydroxy)phthioceranyl-CoA (cpd44655): formula C47H78N7O17P3R4S, charge -4; SMILES *CC[C@@H](*)[C@H](*)[C@@H](*)[C@H](C)C[C@H](C)C[C@H](C)C[C@H](C)C[C@H](C)C[C@H](C)C[C@H](C)C(=O)SCCNC(=O)CCNC(=O)[C@H](O)C(C)(C)COP(=O)([O-])OP(=O)([O-])OC[C@H]1O[C@@H](n2cnc3c(N)ncnc32)[C@H](O)[C@@H]1OP(=O)([O-])[O-]; MetaCyc Hydroxy-phthioceranyl-CoA
a mycocerosyl-CoA (cpd44656): formula C46H79N7O17P3RS, charge -4; SMILES *CCCCCCCCCCCCC[C@@H](C)C[C@@H](C)C[C@@H](C)C[C@@H](C)C(=O)SCCNC(=O)CCNC(=O)[C@H](O)C(C)(C)COP(=O)([O-])OP(=O)([O-])OC[C@H]1O[C@@H](n2cnc3c(N)ncnc32)[C@H](O)[C@@H]1OP(=O)([O-])[O-]; MetaCyc Mycocerosyl-CoA
[heparan sulfate]-alpha-D-glucosamine 6-O-sulfate (cpd44657): formula C6H11NO8R2S, charge 0; SMILES *O[C@H]1O[C@H](COS(=O)(=O)[O-])[C@@H](O*)[C@H](O)[C@H]1[NH3+]; synonyms [heparan sulfate] 6-O-sulfate; a heparin glucosamine 6-O-sulfate; MetaCyc Heparan-sulfate-GlcN6S
an icosapentaenoate-derived metabolite (cpd44659): synonyms an EPA-derived metabolite; an eicosapentaenoate-derived metabolite; MetaCyc EPA-Derived-Metabolites
a cobamide lower ligand (cpd44660): MetaCyc Cobamide-Lower-Ligands
a bulgecin (cpd44661): formula C14H23N2O11RS, charge 0; SMILES *C(=O)[C@H]1C[C@H](O[C@@H]2O[C@H](CO)[C@H](OS(=O)(=O)[O-])[C@@H](O)[C@@H]2NC(C)=O)[C@H](CO)[NH2+]1; MetaCyc CPD0-1888
a chelate-complex (cpd44662): MetaCyc Chelate-Complexes
a phenylurea compound (cpd44664): MetaCyc Phenylureas
an organometallic compound (cpd44665): MetaCyc Organometallics
a muricholate (cpd44666): formula C24H39O4R, charge 0; SMILES *C(=O)CC[C@@H](C)[C@H]1CC[C@H]2[C@@H]3C(O)[C@@H](O)[C@@H]4C[C@H](O)CC[C@]4(C)[C@H]3CC[C@]12C; synonyms a muricholic acid; MetaCyc Muricholates
a lipopeptide (cpd44667): MetaCyc LIPOPEPTIDE
a di-homo-gamma-linolenate-derived metabolite (cpd44668): synonyms a DGLA-derived metabolite; MetaCyc DGLA-Derived-Metabolites
a carbopolycyclic compound (cpd44669): MetaCyc Carbopolycyclic-compounds
a chelator (cpd44670): MetaCyc Chelators